Caveolin-1 homodimer complex (Caveolin-1, CAV1, UniProt Q03135)

Organism: Homo sapiens

Function:
May act as a scaffolding protein within caveolar membranes. Interacts directly with G-protein alpha subunits and can functionally regulate their activity (By similarity). Involved in the costimulatory signal essential for T-cell receptor (TCR)-mediated T-cell activation. Its binding to DPP4 induces T-cell proliferation and NF-kappa-B activation in a T-cell receptor/CD3-dependent manner. Recruits CTNNB1 to caveolar membranes and may regulate CTNNB1-mediated signaling through the Wnt pathway.